A compound

## Properties
  Formula: C12H13NO2
  Exact mass: 203.0946
  Mol weight: 203.2371

Name of this compound: Indolebutyric acid
KEGG compound C11284
Also called: Indole-3-butyric acid; IBA

## Cross-references
  CAS: 133-32-4
  PubChem: 13461
  ChEBI: 33070
  KNApSAcK: C00000116
  PDB-CCD: 3IB[PDBj]
  NIKKAJI: J2.525I
